Kinetic measurements of one enzymatic reaction
Gaeumannomyces graminis: linoleate 8R-lipoxygenase (EC 1.13.11.60).
  - forward direction; pH 7.4, 25 °C; concentration(Linoleate) 0.0002 M, concentration(O2) 1.6e-05 to 0.000247 M, Km(O2) 3e-05 M, Vmax 3.667e-05 mol s^-1 g^-1
  - forward direction; pH 7.4, 25 °C; concentration(Linoleate) 7e-06 to 0.0002 M, Vmax 6.667e-05 mol s^-1 g^-1, Km(Linoleate) 8e-06 M
  - forward direction; pH 7.4; specific enz. activity 3e-05 mol s^-1 g^-1, kcat 15 s^-1, concentration(Linoleate) 1e-05 M

Reaction: O2 + Linoleate <-> 8(R)-HPODE (SABIO-RK)